# Taprenepag isopropyl (USAN)
KEGG drug D09969

Properties
  Formula: C27H28N4O5S
  Exact mass: 520.178
  Mol weight: 520.6

Efficacy
  Antiglaucoma, Intraocular pressure lowering agent, Prostaglandin E2 receptor agonist

Targets
  PTGER2

Pathways of the targets
  Neuroactive ligand-receptor interaction (hsa04080)

Classification
  Target-based classification of drugs > G Protein-coupled receptors > Rhodopsin family > Prostaglandin > PTGER2

Comment
  Prodrug
  Non-prostanoid prostaglandin receptor agonist
  Chemical structure group: DG01895

Cross-references
  CAS: 1005549-94-9
  PubChem: 135626690
  ChEMBL: CHEMBL2105692
  LigandBox: D09969
